MNXR132175: UMP kinase

Reaction: 6-Azauridine 5'-diphosphate (MNXM166621) + ADP (MNXM40333) = 6-Azauridine 5'-phosphate (MNXM166622) + ATP (MNXM3)
Not balanced or not checked.
Compounds:
- 6-Azauridine 5'-diphosphate (MNXM166621; sabiorkM:29061)
- ADP (MNXM40333; chebi:456216), C10H12N5O10P2, charge -3, SMILES NC1=NC=NC2=C1N=CN2[C@@H]1O[C@H](COP(=O)([O-])OP(=O)([O-])[O-])[C@@H](O)[C@H]1O
- 6-Azauridine 5'-phosphate (MNXM166622; sabiorkM:26357)
- ATP (MNXM3; chebi:30616), C10H12N5O13P3, charge -4, SMILES NC1=NC=NC2=C1N=CN2[C@@H]1O[C@H](COP(=O)([O-])OP(=O)([O-])OP(=O)([O-])[O-])[C@@H](O)[C@H]1O
EC numbers: 2.7.4.22 (UMP kinase)

The same reaction in each source database:
- SABIO-RK 13616: ATP + 6-Azauridine 5'-phosphate = ADP + 6-Azauridine 5'-diphosphate
